A KEGG ortholog group

Functional classification
- KEGG Orthology (KO) > Not Included in Pathway or Brite > Unclassified: genetic information processing > Replication and repair

Name of this ortholog: transposase
KEGG ortholog K07485

Genes in model organisms
- Mycobacterium tuberculosis H37Rv: Rv1313c, Rv3798

Cross-references
- COG: COG3464
